Candidate Homo sapiens genes, from OCR of the figure and alias matching: PIK3CA, PIK3CB, PIK3CD, PIK3CG, PIK3R3, PIK3R4, PIK3R5, PIK3R6, PIK3R1, PIK3R2, AKT1, AKT2, AKT3, MTOR

Caption: Drug action diagram. Schematic diagram summarizing the proposed model for miltirone enhances the chemosensitivity of gastric cancer cells to cisplatin b via inhibiting PI3K/AKT pathway
Paper: Miltirone enhances the chemosensitivity of gastric cancer cells to cisplatin by suppressing the PI3K/AKT signaling pathway. Yiping Wang, et al. Front Pharmacol. 2025;16(NA). PMC12009761, F9
Pathway figure: Drug action diagram
